Muscular Gq Protien Cascade (SMP0126980, PW128597)

Organism: Homo sapiens
Category: Metabolite Pathway / Physiological

Description
G proteins, also known as guanine nucleotide-binding proteins, are a family of proteins that act as molecular switches inside cells, and are involved in transmitting signals from a variety of stimuli outside a cell to its interior. Their activity is regulated by factors that control their ability to bind to and hydrolyze guanosine triphosphate (GTP) to guanosine diphosphate (GDP). When they are bound to GTP, they are 'on', and, when they are bound to GDP, they are 'off'. G proteins belong to the larger group of enzymes called GTPases. Heterotrimeric G proteins located within the cell are activated by G protein-coupled receptors (GPCRs) that span the cell membrane. Signaling molecules bind to a domain of the GPCR located outside the cell, and an intracellular GPCR domain then in turn activates a particular G protein. Some active-state GPCRs have also been shown to be "pre-coupled" with G proteins, whereas in other cases a collision coupling mechanism is thought to occur. The G protein triggers a cascade of further signaling events that finally results in a change in cell function. G protein-coupled receptors and G proteins working together transmit signals from many hormones, neurotransmitters, and other signaling factors. G proteins regulate metabolic enzymes, ion channels, transporter proteins, and other parts of the cell machinery, controlling transcription, motility, contractility, and secretion, which in turn regulate diverse systemic functions such as embryonic development, learning and memory, and homeostasis. Receptor-activated G proteins are bound to the inner surface of the cell membrane. They consist of the Gα and the tightly associated Gβγ subunits. There are four main families of Gα subunits: Gαs (G stimulatory), Gαi (G inhibitory), Gαq/11, and Gα12/13. They behave differently in the recognition of the effector molecule, but share a similar mechanism of activation. When a ligand activates the G protein-coupled receptor, it induces a conformational change in the receptor that allows the receptor to function as a guanine nucleotide exchange factor (GEF) that exchanges GDP for GTP. The GTP (or GDP) is bound to the Gα subunit in the traditional view of heterotrimeric GPCR activation. This exchange triggers the dissociation of the Gα subunit (which is bound to GTP) from the Gβγ dimer and the receptor as a whole. Both Gα-GTP and Gβγ can then activate different signaling cascades (or second messenger pathways) and effector proteins, while the receptor is able to activate the next G protein. Gq protein alpha subunit is a family of heterotrimeric G protein alpha subunits. This family is also commonly called the Gq/11 (Gq/G11) family or Gq/11/14/15 family to include closely related family members. G alpha subunits may be referred to as Gq alpha, Gαq, or Gqα. Gq proteins couple to G protein-coupled receptors to activate beta-type phospholipase C (PLC-β) enzymes. PLC-β in turn hydrolyzes phosphatidylinositol 4,5-bisphosphate (PIP2) to diacyl glycerol (DAG) and inositol trisphosphate (IP3). IP3 acts as a second messenger to release stored calcium into the cytoplasm, while DAG acts as a second messenger that activates protein kinase C (PKC). The general function of Gq is to activate intracellular signaling pathways in response to activation of cell surface G protein-coupled receptors (GPCRs). GPCRs function as part of a three-component system of receptor-transducer-effector. Gq/11/14/15 proteins all activate beta-type phospholipase C (PLC-β) to signal through calcium and PKC signaling pathways. PLC-β then cleaves a specific plasma membrane phospholipid, phosphatidylinositol 4,5-bisphosphate (PIP2) into diacyl glycerol (DAG) and inositol 1,4,5-trisphosphate (IP3). DAG remains bound to the membrane, and IP3 is released as a soluble molecule into the cytoplasm. IP3 diffuses to bind to IP3 receptors, a specialized calcium channel in the endoplasmic reticulum (ER). These channels are specific to calcium and only allow the passage of calcium from the ER into the cytoplasm. Since cells actively sequester calcium in the ER to keep cytoplasmic levels low, this release causes the cytosolic concentration of calcium to increase, causing a cascade of intracellular changes and activity through calcium binding proteins and calcium-sensitive processes. DAG works together with released calcium to activate specific isoforms of PKC, which are activated to phosphorylate other molecules, leading to further altered cellular activity.

Proteins
Inositol 1,4,5-trisphosphate receptor type 1 (ITPR1, Q14643); Calmodulin

Genes in the diagram
PRKCA, GNAS, PLCB1, GNB1, CALM1, GNGT1

Compounds and other labels in the diagram
Calcium; diacylglycerol; G protein-coupled receptor; Guanosine diphosphate; Guanosine triphosphate; Inositol 1,4,5-trisphosphate; Phosphatidylinositol 4,5-bisphosphate; Protein; Skeletal muscle; Troponin

References
PMID 10819326, PMID 25646377, PMID 9131251, PMID 21873996, PMID 35626696, PMID 12040175, PMID 3113327, PMID 7579038, PMID 6385987, PMID 7925473